Gluconeogenesis in Cupriavidus necator (strain ATCC 17699 / DSM 428 / KCTC 22496 / NCIMB 10442 / H16 / Stanier 337) (Ralstonia eutropha)

Class: Carbohydrate biosynthesis

Member: Fructose-1,6-bisphosphatase class 1 1, gene fbp1 (H16_A0999), UniProt Q0KCY0, EC 3.1.3.11
  beta-D-fructose 1,6-bisphosphate + H2O = beta-D-fructose 6-phosphate + phosphate [RHEA:11064]
  Cofactors: Mg(2+)
  Location: Cytoplasm
  Evidence for the pathway: by sequence model
Member: Fructose-1,6-bisphosphatase class 1 2, gene fbp2 (H16_B1390), UniProt P19911, EC 3.1.3.11
  beta-D-fructose 1,6-bisphosphate + H2O = beta-D-fructose 6-phosphate + phosphate [RHEA:11064]
  Cofactors: Mg(2+)
  Location: Cytoplasm
  Evidence for the pathway: by sequence model
Member: Fructose-1,6-bisphosphatase class 1 3, gene fbp3 (PHG422), UniProt P19912, EC 3.1.3.11
  beta-D-fructose 1,6-bisphosphate + H2O = beta-D-fructose 6-phosphate + phosphate [RHEA:11064]
  Cofactors: Mg(2+)
  Location: Cytoplasm
  Evidence for the pathway: by sequence model
Member: Triosephosphate isomerase, gene tpiA (H16_A1047), UniProt Q0KCT2, EC 5.3.1.1
  D-glyceraldehyde 3-phosphate = dihydroxyacetone phosphate [RHEA:18585]
  Location: Cytoplasm
  Evidence for the pathway: by sequence model
